Organism: Oryza sativa subsp. japonica (Rice)

Member: Probable pyridoxal 5'-phosphate synthase subunit PDX1.1, gene PDX11 (Os07g0100200), UniProt Q69LA6, EC 4.3.3.6
  aldehydo-D-ribose 5-phosphate + D-glyceraldehyde 3-phosphate + L-glutamine = pyridoxal 5'-phosphate + L-glutamate + phosphate + 3 H2O + H(+) [RHEA:31507]
Member: Probable pyridoxal 5'-phosphate synthase subunit PDX1.2, gene PDX12 (Os10g0100700), UniProt Q8W3D0, EC 4.3.3.6
  aldehydo-D-ribose 5-phosphate + D-glyceraldehyde 3-phosphate + L-glutamine = pyridoxal 5'-phosphate + L-glutamate + phosphate + 3 H2O + H(+) [RHEA:31507]
  Function: Catalyzes the formation of pyridoxal 5'-phosphate from ribose 5-phosphate (RBP), glyceraldehyde 3-phosphate (G3P) and ammonia. The ammonia is provided by PDX2. Can also use ribulose 5-phosphate and dihydroxyacetone phosphate as substrates, resulting from enzyme-catalyzed isomerization of RBP and G3P, respectively. Also plays an indirect role in resistance to singlet oxygen-generating photosensitizers.

Pathway: pyridoxal 5'-phosphate biosynthesis (cofactor biosynthesis) in Oryza sativa subsp. japonica (Rice).
